One subsystem of iCHOv1_DG44, a genome-scale metabolic model of Cricetulus griseus: 99 reactions.
The model file names no subsystems; reactions are grouped by the subsystem or pathway that their identifiers have in BiGG, VMH, KEGG or MetaCyc, so a group may be only a fragment of its pathway.

1. Fatty acid intracellular transport
   Arachidyl coenzyme A [cytosol] ⇌ Arachidyl coenzyme A [peroxisome/glyoxysome]

2. Fatty acid intracellular transport
   C20:4-CoA [cytosol] ⇌ C20:4-CoA [peroxisome/glyoxysome]

3. Fatty acid intracellular transport
   Lignocericyl coenzyme A [cytosol] ⇌ Lignocericyl coenzyme A [peroxisome/glyoxysome]

4. D-aspartate transport, peroxisomal
   D-Aspartate [peroxisome/glyoxysome] ⇌ D-Aspartate [cytosol]

5. ATP transporter, peroxisomal
   ATP [cytosol] ⇌ ATP [peroxisome/glyoxysome]

6. Fatty acyl-CoA peroxisomal transport via ABC system (16:0)
   ATP [cytosol] + H2O [cytosol] + Palmitoyl-CoA (n-C16:0CoA) [cytosol] → ADP [cytosol] + H+ [cytosol] + Phosphate [cytosol] + Palmitoyl-CoA (n-C16:0CoA) [peroxisome/glyoxysome]

7. Fatty acid intracellular transport
   Palmitoyl-CoA (n-C16:0CoA) [cytosol] ⇌ Palmitoyl-CoA (n-C16:0CoA) [peroxisome/glyoxysome]

8. Fatty acid intracellular transport
   Cervonyl coenzyme A [cytosol] ⇌ Cervonyl coenzyme A [peroxisome/glyoxysome]

9. Transport of dimethylnonanoylcarnitine from peroxisomes to cytosol
   4,8 dimethylnonanoyl carnitine [peroxisome/glyoxysome] → 4,8 dimethylnonanoyl carnitine [cytosol]

10. Acetylcarnitine transport out of peroxisome
   O Acetylcarnitine [peroxisome/glyoxysome] ⇌ O Acetylcarnitine [cytosol]

11. Lipid, flip-flop intracellular transport
   3alpha,7alpha-Dihydroxy-5beta-cholestanate [mitochondria] ⇌ 3alpha,7alpha-Dihydroxy-5beta-cholestanate [peroxisome/glyoxysome]

12. Fatty acid intracellular transport
   Clupanodonyl CoA [cytosol] ⇌ Clupanodonyl CoA [peroxisome/glyoxysome]

13. Acetoacetate transport via diffusion, glyoxysome
   Acetoacetate [cytosol] ⇌ Acetoacetate [peroxisome/glyoxysome]

14. CO2 peroxisomal transport
   CO2 [cytosol] ⇌ CO2 [peroxisome/glyoxysome]

15. Coenzyme A transport, peroxisomal
   CoA [cytosol] ⇌ CoA [peroxisome/glyoxysome]

16. Acetaldehyde transport via diffusion, glyoxysome
   Acetaldehyde [peroxisome/glyoxysome] ⇌ Acetaldehyde [cytosol]

17. Fatty acid intracellular transport
   Docosa-4,7,10,13,16-pentaenoyl coenzyme A [cytosol] ⇌ Docosa-4,7,10,13,16-pentaenoyl coenzyme A [peroxisome/glyoxysome]

18. Transport of docosapentenoylcoa into peroxisomes.
   ATP [cytosol] + Docosa-4,7,10,13,16-pentaenoyl coenzyme A [cytosol] + H2O [cytosol] → ADP [cytosol] + Docosa-4,7,10,13,16-pentaenoyl coenzyme A [peroxisome/glyoxysome] + H+ [cytosol] + Phosphate [cytosol]

19. Ethanol transport via diffusion, glyoxysome
   Ethanol [cytosol] ⇌ Ethanol [peroxisome/glyoxysome]

20. Bile acid intracellular transport
   Chenodeoxyglycocholate [peroxisome/glyoxysome] ⇌ Chenodeoxyglycocholate [cytosol]

21. ADP transporter, peroxisomal
   ADP [cytosol] ⇌ ADP [peroxisome/glyoxysome]

22. Fatty acid intracellular transport
   Adrenyl coenzyme A [cytosol] ⇌ Adrenyl coenzyme A [peroxisome/glyoxysome]

23. AMP transporter, peroxisome
   AMP [cytosol] ⇌ AMP [peroxisome/glyoxysome]

24. Hydroxymethylglutaryl-CoA reversible peroxisomal transport
   Hydroxymethylglutaryl CoA [cytosol] ⇌ Hydroxymethylglutaryl CoA [peroxisome/glyoxysome]

25. Hydroxypyruate transport, peroxisomal
   Hydroxypyruvate [cytosol] ⇌ Hydroxypyruvate [peroxisome/glyoxysome]

26. Bile acid intracellular transport
   Glycocholate [peroxisome/glyoxysome] ⇌ Glycocholate [cytosol]

27. H transporter, peroxisome
   H+ [cytosol] ⇌ H+ [peroxisome/glyoxysome]

28. Hypoxanthine diffusion in peroxisome
   Hypoxanthine [cytosol] → Hypoxanthine [peroxisome/glyoxysome]

29. Isopentenyl diphosphate transport (peroxisome)
   Isopentenyl diphosphate [peroxisome/glyoxysome] ⇌ Isopentenyl diphosphate [cytosol]

30. Lactate transport
   L-Lactate [peroxisome/glyoxysome] → L-Lactate [cytosol]

31. Major Facilitator(MFS) TCDB:2.A.1.13.1
   H+ [peroxisome/glyoxysome] + L-Lactate [peroxisome/glyoxysome] ⇌ H+ [cytosol] + L-Lactate [cytosol]

32. Glyoxylate transport  peroxisomal
   Glyoxylate [cytosol] ⇌ Glyoxylate [peroxisome/glyoxysome]

33. Glycerol phopshate free diffusion
   Glycerol 3-phosphate [peroxisome/glyoxysome] ⇌ Glycerol 3-phosphate [cytosol]

34. Glycolate transport, glyoxysome
   Glycolate [cytosol] → Glycolate [peroxisome/glyoxysome]

35. Glycine passive transport to peroxisome
   Glycine [cytosol] ⇌ Glycine [peroxisome/glyoxysome]

36. L-lysine transport, peroxisomal (irreversible)
   L-Lysine [cytosol] → L-Lysine [peroxisome/glyoxysome]

37. Hydrogen peroxide transport via diffusion, glyoxysome
   Hydrogen peroxide [cytosol] ⇌ Hydrogen peroxide [peroxisome/glyoxysome]

38. H2O transport  peroxisomal
   H2O [cytosol] ⇌ H2O [peroxisome/glyoxysome]

39. Hdd2coa intracellular transport
   Trans-Hexadec-2-enoyl-CoA [cytosol] ⇌ Trans-Hexadec-2-enoyl-CoA [peroxisome/glyoxysome]

40. Fatty acid intracellular transport
   Hexacosanoyl CoA n C260CoA [cytosol] ⇌ Hexacosanoyl CoA n C260CoA [peroxisome/glyoxysome]

41. NADH transporter, peroxisome
   NADH [cytosol] ⇌ NADH [peroxisome/glyoxysome]

42. NADPH transport, glyoxysome
   NADPH [cytosol] → NADPH [peroxisome/glyoxysome]

43. NADP transport, glyoxysome
   NADP+ [peroxisome/glyoxysome] → NADP+ [cytosol]

44. Nad transport, glycosomal
   NAD+ [peroxisome/glyoxysome] ⇌ NAD+ [cytosol]

45. Ammonia peroxisomal transport
   Ammonium [cytosol] ⇌ Ammonium [peroxisome/glyoxysome]

46. Fatty acid intracellular transport
   Nervonyl coenzyme A [cytosol] ⇌ Nervonyl coenzyme A [peroxisome/glyoxysome]

47. Diphosphate transporter, peroxisome
   Diphosphate [cytosol] ⇌ Diphosphate [peroxisome/glyoxysome]

48. Transport of nervonylcoa into peroxisomes
   ATP [cytosol] + H2O [cytosol] + Nervonyl coenzyme A [cytosol] → ADP [cytosol] + H+ [cytosol] + Nervonyl coenzyme A [peroxisome/glyoxysome] + Phosphate [cytosol]

49. Pristanal peroxisomal transport
   Pristanal c [peroxisome/glyoxysome] ⇌ Pristanal c [cytosol]

50. Superoxide anion transport via diffusion (peroxisome)
   Superoxide anion [cytosol] ⇌ Superoxide anion [peroxisome/glyoxysome]

51. Prist peroxisomal transport
   Pristanic acid [peroxisome/glyoxysome] ⇌ Pristanic acid [cytosol]

52. O2 transport glycosome
   O2 [cytosol] ⇌ O2 [peroxisome/glyoxysome]

53. Fatty acid intracellular transport
   Octanoyl-CoA (n-C8:0CoA) [cytosol] ⇌ Octanoyl-CoA (n-C8:0CoA) [peroxisome/glyoxysome]

54. FADH2 transport, glyoxysome
   FADH2 [cytosol] ⇌ FADH2 [peroxisome/glyoxysome]

55. Fatty acid intracellular transport
   Octadecenoyl-CoA (n-C18:1CoA) [cytosol] ⇌ Octadecenoyl-CoA (n-C18:1CoA) [peroxisome/glyoxysome]

56. FAD transport by free diffusion, glyoxysome
   FAD [cytosol] ⇌ FAD [peroxisome/glyoxysome]

57. Oxalate transport out of peroxisome
   Oxalate [peroxisome/glyoxysome] → Oxalate [cytosol]

58. Lipid, flip-flop intracellular transport
   Farnesyl diphosphate [peroxisome/glyoxysome] ⇌ Farnesyl diphosphate [cytosol]

59. Lipid, flip-flop intracellular transport
   Farnesyl diphosphate [peroxisome/glyoxysome] ⇌ Farnesyl diphosphate [endoplasmic reticulum]

60. Neurotransmitter:Sodium Symporter (NSS) TCDB:2.A.22.3.3
   Taurine [cytosol] → Taurine [peroxisome/glyoxysome]

61. MCT 1 Transport reaction
   R Mevalonate [cytosol] ⇌ R Mevalonate [peroxisome/glyoxysome]

62. Postulated transport reaction
   ATP [endoplasmic reticulum] + 3alpha,7alpha-Dihydroxy-5beta-cholestanoyl-CoA [endoplasmic reticulum] + H2O [endoplasmic reticulum] → ADP [endoplasmic reticulum] + 3alpha,7alpha-Dihydroxy-5beta-cholestanoyl-CoA [peroxisome/glyoxysome] + H+ [endoplasmic reticulum] + Phosphate [endoplasmic reticulum]

63. Postulated transport reaction
   Chenodeoxycholoyl coenzyme a [peroxisome/glyoxysome] ⇌ Chenodeoxycholoyl coenzyme a [cytosol]

64. Active transport
   2-Oxoglutarate [cytosol] + Isocitrate [peroxisome/glyoxysome] ⇌ 2-Oxoglutarate [peroxisome/glyoxysome] + Isocitrate [cytosol]

65. Postulated transport reaction
   Propanoyl-CoA [cytosol] ⇌ Propanoyl-CoA [peroxisome/glyoxysome]

66. Free diffusion
   Dihydroxyacetone phosphate [cytosol] ⇌ Dihydroxyacetone phosphate [peroxisome/glyoxysome]

67. ATP-binding Cassette (ABC) TCDB:3.A.1.203.3
   Arachidonic acid [cytosol] + ATP [cytosol] + H2O [cytosol] → ADP [cytosol] + Arachidonic acid [peroxisome/glyoxysome] + H+ [cytosol] + Phosphate [cytosol]

68. ATP-binding Cassette (ABC) TCDB:3.A.1.203.3
   ATP [cytosol] + H2O [cytosol] + Propanoyl-CoA [cytosol] → ADP [cytosol] + H+ [cytosol] + Phosphate [cytosol] + Propanoyl-CoA [peroxisome/glyoxysome]

69. ATP-binding Cassette (ABC) TCDB:3.A.1.203.3
   ATP [cytosol] + H2O [cytosol] + Linoleic coenzyme A [cytosol] → ADP [cytosol] + H+ [cytosol] + Linoleic coenzyme A [peroxisome/glyoxysome] + Phosphate [cytosol]

70. ATP-binding Cassette (ABC) TCDB:3.A.1.203.3
   C20:4-CoA [cytosol] + ATP [cytosol] + H2O [cytosol] → ADP [cytosol] + C20:4-CoA [peroxisome/glyoxysome] + H+ [cytosol] + Phosphate [cytosol]

71. ATP-binding Cassette (ABC) TCDB:3.A.1.203.1
   ATP [cytosol] + 3alpha,7alpha-Dihydroxy-5beta-cholestanate [cytosol] + H2O [cytosol] → ADP [cytosol] + 3alpha,7alpha-Dihydroxy-5beta-cholestanate [peroxisome/glyoxysome] + H+ [cytosol] + Phosphate [cytosol]

72. L-serine transport, peroxisomal
   L-Serine [cytosol] ⇌ L-Serine [peroxisome/glyoxysome]

73. Fatty acid intracellular transport
   Stearoyl-CoA (n-C18:0CoA) [cytosol] ⇌ Stearoyl-CoA (n-C18:0CoA) [peroxisome/glyoxysome]

74. Transport of Stearoyl-CoA from cytosol to peroxisomes
   ATP [cytosol] + H2O [cytosol] + Stearoyl-CoA (n-C18:0CoA) [cytosol] → ADP [cytosol] + H+ [cytosol] + Phosphate [cytosol] + Stearoyl-CoA (n-C18:0CoA) [peroxisome/glyoxysome]

75. Bile acid intracellular transport
   Taurocholic acid [peroxisome/glyoxysome] ⇌ Taurocholic acid [cytosol]

76. Bile acid intracellular transport
   Taurochenodeoxycholate [peroxisome/glyoxysome] ⇌ Taurochenodeoxycholate [cytosol]

77. Fatty acid intracellular transport
   Tetracosahexaenoyl coenzyme A [cytosol] ⇌ Tetracosahexaenoyl coenzyme A [peroxisome/glyoxysome]

78. Fatty acid intracellular transport
   Tetracosapentaenoyl coenzyme A, n-3 [cytosol] ⇌ Tetracosapentaenoyl coenzyme A, n-3 [peroxisome/glyoxysome]

79. Fatty acid intracellular transport
   Tetracosapentaenoyl coenzyme A, n-6 [cytosol] ⇌ Tetracosapentaenoyl coenzyme A, n-6 [peroxisome/glyoxysome]

80. Transport of phytanoylcoa from cytosol to peroxisomes.
   ATP [cytosol] + H2O [cytosol] + Phytanoyl-CoA(4-) [cytosol] → ADP [cytosol] + H+ [cytosol] + Phytanoyl-CoA(4-) [peroxisome/glyoxysome] + Phosphate [cytosol]

81. Fatty acid intracellular transport
   Tetracosatetraenoyl coenzyme A [cytosol] ⇌ Tetracosatetraenoyl coenzyme A [peroxisome/glyoxysome]

82. Lipid, flip-flop intracellular transport
   3alpha,7alpha,12alpha-Trihydroxy-5beta-cholestanoate [mitochondria] ⇌ 3alpha,7alpha,12alpha-Trihydroxy-5beta-cholestanoate [peroxisome/glyoxysome]

83. 2,3,4,5-Tetrahydropyridine-2-carboxylate transport, peroxisomal
   2,3,4,5-Tetrahydropyridine-2-carboxylate [cytosol] ⇌ 2,3,4,5-Tetrahydropyridine-2-carboxylate [peroxisome/glyoxysome]

84. Fatty acid intracellular transport
   Timnodonyl coenzyme A [cytosol] ⇌ Timnodonyl coenzyme A [peroxisome/glyoxysome]

85. Urate export from peroxisome
   Urate [peroxisome/glyoxysome] → Urate [cytosol]

86. Lnlncgcoa peroxisomal transport
   Gamma-linolenoyl-CoA [peroxisome/glyoxysome] ⇌ Gamma-linolenoyl-CoA [cytosol]

87. Xanthine diffusion in peroxisome
   Xanthine [cytosol] → Xanthine [peroxisome/glyoxysome]

88. COT Facilitated diffusion
   Octanoyl carnitine [peroxisome/glyoxysome] + L-Carnitine [cytosol] → Octanoyl carnitine [cytosol] + L-Carnitine [peroxisome/glyoxysome]

89. Carnitine transport into peroxsiome
   L-Carnitine [cytosol] ⇌ L-Carnitine [peroxisome/glyoxysome]

90. Facilitated diffusion
   L-Carnitine [cytosol] + L-Palmitoylcarnitine [peroxisome/glyoxysome] ⇌ L-Carnitine [peroxisome/glyoxysome] + L-Palmitoylcarnitine [cytosol]

91. Facilitated diffusion
   Malonyl-Carnitin [cytosol] + L-Carnitine [peroxisome/glyoxysome] → Malonyl-Carnitin [peroxisome/glyoxysome] + L-Carnitine [cytosol]

92. Facilitated diffusion
   L-Carnitine [cytosol] + Linoleyl carnitine [peroxisome/glyoxysome] → L-Carnitine [peroxisome/glyoxysome] + Linoleyl carnitine [cytosol]

93. Carnitine-propcarnitine carrier, peroxisomal
   L-Carnitine [cytosol] + Propionyl-carnitine [peroxisome/glyoxysome] → L-Carnitine [peroxisome/glyoxysome] + Propionyl-carnitine [cytosol]

94. Carnitine acetylcarnitine carrier  peroxisomal
   O Acetylcarnitine [peroxisome/glyoxysome] + L-Carnitine [cytosol] → O Acetylcarnitine [cytosol] + L-Carnitine [peroxisome/glyoxysome]

95. Facilitated diffusion
   C20:4 carnitine [endoplasmic reticulum] + L-Carnitine [cytosol] ⇌ C20:4 carnitine [cytosol] + L-Carnitine [endoplasmic reticulum]

96. Transport of pristanoylcoa from cytosol to peroxisomes.
   ATP [cytosol] + H2O [cytosol] + Pristanoyl-CoA; 2,6,10,14-tetramethylpentadecanoyl-CoA [cytosol] → ADP [cytosol] + H+ [cytosol] + Phosphate [cytosol] + Pristanoyl-CoA; 2,6,10,14-tetramethylpentadecanoyl-CoA [peroxisome/glyoxysome]

97. Pristcoa peroxisomal transport
   Pristanoyl-CoA; 2,6,10,14-tetramethylpentadecanoyl-CoA [peroxisome/glyoxysome] ⇌ Pristanoyl-CoA; 2,6,10,14-tetramethylpentadecanoyl-CoA [cytosol]

98. Postulated transport reaction
   Choloyl-CoA(4-) [peroxisome/glyoxysome] ⇌ Choloyl-CoA(4-) [cytosol]

99. ATP-binding Cassette (ABC) TCDB:3.A.1.203.3
   ATP [cytosol] + Choloyl-CoA(4-) [cytosol] + H2O [cytosol] → ADP [cytosol] + Choloyl-CoA(4-) [peroxisome/glyoxysome] + H+ [cytosol] + Phosphate [cytosol]

Subsystem: Transport, Peroxisomal